Microbial metabolism in diverse environments (KEGG pathway; reactions matched in BKMS-react) (part 6 of 11)

-  (EC 1.2.1); aminobutyraldehyde dehydrogenase (EC 1.2.1.19) [Homo sapiens ALDH1A1, ALDH9A1, ALDH2; Mus musculus Aldh1a1, Aldh9a1, Aldh2; Escherichia coli K-12 patD, puuC; Arabidopsis thaliana ALDH10A8, ALDH10A9]; succinate-semialdehyde dehydrogenase (NAD+) (EC 1.2.1.24) [Homo sapiens ALDH2, ALDH5A1; Mus musculus Aldh2, Aldh5a1; Escherichia coli K-12 puuC; Arabidopsis thaliana ALDH5F1]; 2,5-dioxovalerate dehydrogenase (EC 1.2.1.26) [Bacillus subtilis subsp. subtilis str. 168 gucD]; aldehyde dehydrogenase (NAD+) (EC 1.2.1.3) [Homo sapiens ALDH1A1, ALDH1B1, ALDH3A2, ALDH3B2, ALDH7A1, ALDH9A1, ALDH2; Mus musculus Aldh1a1, Aldh1a7, Aldh1b1, Aldh3a2, Aldh3b2, Aldh3b3, Aldh7a1, Aldh9a1, Aldh2; Saccharomyces cerevisiae S288C ALD2, ALD3, HFD1; Arabidopsis thaliana ALDH22A1, ALDH2B4, ALDH2B7, ALDH2C4, ALDH3F1, ALDH3H1, ALDH3I1, ALDH7B4; Bacillus subtilis subsp. subtilis str. 168 ywdH, aldX, dhaS, aldY]; retinal dehydrogenase (EC 1.2.1.36) [Homo sapiens ALDH1A1, ALDH1A2, ALDH1A3, ALDH1B1, ALDH2; Mus musculus Aldh1a1, Aldh1a2, Aldh1a3, Aldh1b1, Aldh2]; phenylacetaldehyde dehydrogenase (EC 1.2.1.39) [Escherichia coli K-12 feaB]; aldehyde dehydrogenase (NADP+) (EC 1.2.1.4) [Saccharomyces cerevisiae S288C ALD5, ALD6; Escherichia coli K-12 aldB]; aldehyde dehydrogenase [NAD(P)+] (EC 1.2.1.5) [Homo sapiens ALDH3A1, ALDH3B1; Mus musculus Aldh3a1, Aldh3b1; Saccharomyces cerevisiae S288C ALD4]; betaine-aldehyde dehydrogenase (EC 1.2.1.8) [Homo sapiens ALDH7A1; Mus musculus Aldh7a1; Escherichia coli K-12 betA, betB; Arabidopsis thaliana ALDH10A8, ALDH10A9; Bacillus subtilis subsp. subtilis str. 168 gbsA]; L-glutamate gamma-semialdehyde dehydrogenase (EC 1.2.1.88) [Homo sapiens ALDH4A1; Mus musculus Aldh4a1; Saccharomyces cerevisiae S288C PUT2; Escherichia coli K-12 putA; Arabidopsis thaliana ALDH12A1; Bacillus subtilis subsp. subtilis str. 168 putC, rocA]: acetaldehyde + NADP+ + H2O = acetate + NADPH + H+
   note: NAD+ (ec 1.2.1.5, see R00710); natural substrates
   ids: KEGG R00711; MetaCyc RXN0-3962; SABIO-RK 541; BRENDA BS231682
- phosphonoacetate hydrolase (EC 3.11.1.2) [Escherichia coli K-12 yjdM]: Phosphonoacetate + H2O = acetate + phosphate
   note: natural substrates
   ids: KEGG R00318; MetaCyc 3.11.1.2-RXN; BRENDA BR2410
- fumarate reductase (NADH) (EC 1.3.1.6) [Saccharomyces cerevisiae S288C FRD1, OSM1]: succinate + NAD+ = fumarate + NADH + H+
   note: natural substrates
   ids: KEGG R00402; MetaCyc FUMARATE-REDUCTASE-NADH-RXN; BRENDA BR36832
- acetate-CoA ligase (ADP-forming) (EC 6.2.1.13); succinate-CoA ligase (GDP-forming) (EC 6.2.1.4) [Homo sapiens SUCLG1, SUCLG2; Mus musculus Suclg1, Suclg2]; succinate-CoA ligase (ADP-forming) (EC 6.2.1.5) [Homo sapiens SUCLG1, SUCLA2; Mus musculus Suclg1, Sucla2; Saccharomyces cerevisiae S288C LSC1, LSC2; Escherichia coli K-12 sucC, sucD; Arabidopsis thaliana At5g08300, At5g23250, At2g20420; Bacillus subtilis subsp. subtilis str. 168 sucC, sucD]: ATP + succinate + CoA = ADP + phosphate + succinyl-CoA
   note: natural substrates
   ids: KEGG R00405; MetaCyc SUCCCOASYN-RXN; SABIO-RK 260; BRENDA BR88
- amino-acid racemase (EC 5.1.1.10) [Escherichia coli K-12 ygeA; Bacillus subtilis subsp. subtilis str. 168 racX]; diaminopimelate epimerase (EC 5.1.1.7) [Escherichia coli K-12 dapF; Arabidopsis thaliana DAPF; Bacillus subtilis subsp. subtilis str. 168 dapF]: LL-2,6-diaminoheptanedioate = meso-diaminoheptanedioate
   note: natural substrates
   ids: KEGG R02735; MetaCyc DIAMINOPIMEPIM-RXN; SABIO-RK 2622; BRENDA BR175
- 6-aminohexanoate-oligomer exohydrolase (EC 3.5.1.46): N-(6-aminohexanoyl)-6-aminohexanoate + H2O = 2 6-aminohexanoate
   note: natural substrates
   ids: KEGG R00059; MetaCyc RXN-3962; BRENDA BR19247
- hydroxydechloroatrazine ethylaminohydrolase (EC 3.5.4.43): hydroxyatrazine + H2O = N-isopropylammelide + ethylamine
   note: AtzB; natural substrates
   ids: KEGG R05559; MetaCyc R122-RXN; SABIO-RK 5162; BRENDA BR19265
- 2,4-dichlorobenzoyl-CoA reductase (EC 1.21.1.2): 4-chlorobenzoyl-CoA + NADP+ + chloride = 2,4-dichlorobenzoyl-CoA + NADPH
   note: natural substrates
   ids: KEGG R05276; MetaCyc 1.3.1.63-RXN; BRENDA BR29442
-  (EC 3.8.1); no enzyme assigned: Deisopropylatrazine + H2O <=> Deisopropylhydroxyatrazine + Hydrochloric acid
   note: TrzA; natural substrates
   ids: KEGG R05572; MetaCyc R465-RXN
-  (EC 1.14.15): 2 Deisopropylatrazine + Oxygen <=> 2 Deisopropyldeethylatrazine + 2 Acetaldehyde
   note: Deisopropylatrazine monooxygenase; natural substrates
   ids: KEGG R05567
-  (EC 1.14.15): 2 Deethylatrazine + Oxygen <=> 2 Deisopropyldeethylatrazine + 2 Acetone
   note: Deethylatrazine monooxygenase; natural substrates
   ids: KEGG R05568
- Muconate cycloisomerase (EC 5.5.1.1): 3-Chloro-cis,cis-muconate <=> Protoanemonin + Hydrochloric acid + CO2
   note: possible multi-step reaction   Ref.: 1. PMID:7493952; natural substrates, multi-step reaction
   ids: KEGG R05390; SABIO-RK 4996
- L-lysine N6-monooxygenase (NADPH) (EC 1.14.13.59): L-lysine + NADPH + H+ + O2 = N6-hydroxy-L-lysine + NADP+ + H2O
   note: natural substrates
   ids: KEGG R00448; MetaCyc 1.14.13.59-RXN; BRENDA BR22599
- lysine 2-monooxygenase (EC 1.13.12.2): L-lysine + O2 = 5-aminopentanamide + CO2 + H2O
   note: natural substrates
   ids: KEGG R00449; MetaCyc LYSINE-2-MONOOXYGENASE-RXN; BRENDA BR40522
- ornithine decarboxylase (EC 4.1.1.17) [Homo sapiens ODC1; Mus musculus Odc1; Saccharomyces cerevisiae S288C SPE1; Escherichia coli K-12 speC, speF]; lysine decarboxylase (EC 4.1.1.18) [Escherichia coli K-12 ldcC, cadA]; arginine decarboxylase (EC 4.1.1.19) [Escherichia coli K-12 adiA, speA; Arabidopsis thaliana ADC1, ADC2; Bacillus subtilis subsp. subtilis str. 168 speA]; adenosylmethionine decarboxylase (EC 4.1.1.50) [Homo sapiens AMD1; Mus musculus Amd1, Amd2; Saccharomyces cerevisiae S288C SPE2; Escherichia coli K-12 speD; Arabidopsis thaliana SAMDC1, SAMDC2, SAMDC3, SAMDC4; Bacillus subtilis subsp. subtilis str. 168 speH]; diaminobutyrate decarboxylase (EC 4.1.1.86); lysine/ornithine carboxy-lyase (EC 4.1.1.B12): L-lysine = cadaverine + CO2
   note: natural substrates
   ids: KEGG R00462; MetaCyc LYSDECARBOX-RXN; SABIO-RK 899; BRENDA BR6435
- 4-hydroxymandelate oxidase (decarboxylating) (EC 1.1.3.19): (S)-4-hydroxymandelate + O2 = 4-hydroxybenzaldehyde + CO2 + H2O2
   note: natural substrates
   ids: KEGG R02673; MetaCyc 4-HYDROXYMANDELATE-OXIDASE-RXN; BRENDA BR36736
- benzoyl-CoA reductase (EC 1.3.7.8): cyclohexa-1,5-diene-1-carbonyl-CoA + oxidized ferredoxin + 2 ADP + 2 phosphate = benzoyl-CoA + reduced ferredoxin + 2 ATP + 2 H2O
   note: BadD,BadE,BadF,BadG   multi-step reaction; natural substrates, multi-step reaction, generic, protein
   ids: KEGG R02451; MetaCyc 1.3.99.15-RXN; BRENDA BR1225
- no enzyme assigned: Cyclohexa-1,5-diene-1-carbonyl-CoA <=> Cyclohex-2,5-diene-1-carboxyl-CoA
   note: natural substrates
   ids: KEGG R05609
- no enzyme assigned: Cyclohexa-1,5-diene-1-carbonyl-CoA <=> Cyclohex-1,4-diene-1-carboxyl-CoA
   note: natural substrates
   ids: KEGG R05610
- 6-oxocyclohex-1-ene-1-carbonyl-CoA hydratase (EC 3.7.1.21): 6-oxocyclohex-1-ene-1-carbonyl-CoA + 2 H2O = 3-hydroxypimeloyl-CoA
   note: two-step reaction (see R10696+R05593); natural substrates
   ids: KEGG R05594; MetaCyc OAHTHAUERA-RXN; BRENDA BR50994
- alcohol dehydrogenase (EC 1.1.1.1) [Homo sapiens ADH1A, ADH1B, ADH1C, ADH6, ADH7, ADH5; Mus musculus Adh1, Adh7, Adh5; Saccharomyces cerevisiae S288C ADH1, ADH2, ADH3, ADH4, ADH5, SFA1; Escherichia coli K-12 yiaY, adhE, adhP, eutG, frmA; Arabidopsis thaliana ADH1, At1g22430, At1g22440, At1g32780, At1g64710, At4g22110, At5g24760, At5g42250, ADH2]; L-iditol 2-dehydrogenase (EC 1.1.1.14) [Homo sapiens SORD; Mus musculus Sord; Bacillus subtilis subsp. subtilis str. 168 gutB]; (S)-1-phenylethanol dehydrogenase (EC 1.1.1.311); (S)-specific secondary alcohol dehydrogenase (EC 1.1.1.B3): (S)-1-phenylethanol + NAD+ = acetophenone + NADH + H+
   note: natural substrates
   ids: KEGG R05352; MetaCyc RXN-1302; SABIO-RK 10766,14876; BRENDA BR49435
- naphthalene 1,2-dioxygenase (EC 1.14.12.12): (S)-1-Phenylethanol + Oxygen + NADH + H+ <=> Acetophenone + NAD+ + 2 H2O
   note: Ref.:1. Appl Environ Microbiol 1996; 62(9): 3101-3106; natural substrates
   ids: KEGG R05426
- 3-hydroxybenzoate 2-monooxygenase (EC 1.14.99.23): 3-hydroxybenzoate + reduced acceptor + O2 = 2,3-dihydroxybenzoate + acceptor + H2O
   note: natural substrates, generic
   ids: KEGG R01508; MetaCyc 3-HYDROXYBENZOATE-2-MONOOXYGENASE-RXN; BRENDA BR37183
- methylenetetrahydrofolate reductase [NAD(P)H] (EC 1.5.1.20) [Saccharomyces cerevisiae S288C MET12; Bacillus subtilis subsp. subtilis str. 168 yitJ]; ferredoxin-nitrate reductase (EC 1.7.7.2);  (EC 1.7.99); nitrate reductase (cytochrome) (EC 1.9.6.1) [Escherichia coli K-12 napA]: nitrate + reduced acceptor = nitrite + acceptor
   note: natural substrates, generic
   ids: KEGG R00798; BRENDA BS260661
- ammonia monooxygenase (EC 1.14.99.39);  (EC 1.13.12): Chloroethane + Oxygen + Reduced acceptor <=> Acetaldehyde + Hydrochloric acid + Acceptor + H2O
   note: ammonia monooxygenase; natural substrates, generic
   ids: KEGG R09156
- styrene monooxygenase (EC 1.14.14.11): styrene + FADH2 + O2 = (S)-2-phenyloxirane + FAD + H2O
   note: natural substrates
   ids: KEGG R05488; MetaCyc RXN-12764; BRENDA BR49865
-  (EC 1.14.12): Styrene + Oxygen + NADH + H+ <=> Styrene-cis-2,3-dihydrodiol + NAD+
   note: styrene dioxygenase; natural substrates
   ids: KEGG R05417
- cyclohexane-1,2-diol dehydrogenase (EC 1.1.1.174): 2-Hydroxycyclohexan-1-one + NAD+ <=> Cyclohexane-1,2-dione + NADH + H+
   note: trans-cyclohexane-1,2-diol:NAD+ 1-oxidoreductase; natural substrates
   ids: KEGG R03278
- pyruvate synthase (EC 1.2.7.1); 2-oxoacid oxidoreductase (ferredoxin) (EC 1.2.7.11); 3-methyl-2-oxobutanoate dehydrogenase (ferredoxin) (EC 1.2.7.7): pyruvate + CoA + oxidized ferredoxin = acetyl-CoA + CO2 + reduced ferredoxin + 2 H+
   note: natural substrates, generic, protein
   ids: KEGG R01196; MetaCyc PYRUFLAVREDUCT-RXN; BRENDA BR29433
- pyruvate kinase (EC 2.7.1.40) [Homo sapiens PKM, PKLR; Mus musculus Pkm, Pklr; Saccharomyces cerevisiae S288C CDC19, PYK2; Escherichia coli K-12 pykF, pykA; Arabidopsis thaliana At4g26390, PKP1, PKP2, PKP3, PKP4; Bacillus subtilis subsp. subtilis str. 168 pyk]: ATP + pyruvate = ADP + phosphoenolpyruvate
   note: natural substrates
   ids: KEGG R00200; MetaCyc PEPDEPHOS-RXN; SABIO-RK 9; BRENDA BR47778
- pyruvate, phosphate dikinase (EC 2.7.9.1) [Arabidopsis thaliana PPDK]: ATP + pyruvate + phosphate = AMP + phosphoenolpyruvate + diphosphate
   note: multi-step reaction; natural substrates, multi-step reaction
   ids: KEGG R00206; MetaCyc PYRUVATEORTHOPHOSPHATE-DIKINASE-RXN; SABIO-RK 147; BRENDA BR48096
- pyruvate kinase (EC 2.7.1.40) [Homo sapiens PKM, PKLR; Mus musculus Pkm, Pklr; Saccharomyces cerevisiae S288C CDC19, PYK2; Escherichia coli K-12 pykF, pykA; Arabidopsis thaliana At4g26390, PKP1, PKP2, PKP3, PKP4; Bacillus subtilis subsp. subtilis str. 168 pyk]; pyruvate, water dikinase (EC 2.7.9.2) [Escherichia coli K-12 ppsA]: ATP + pyruvate + H2O = AMP + phosphoenolpyruvate + phosphate
   note: multi-step reaction; natural substrates, multi-step reaction
   ids: KEGG R00199; MetaCyc PEPSYNTH-RXN; SABIO-RK 148; BRENDA BR48097
- pyruvate dehydrogenase system (EC 1.2.1.104); pyruvate dehydrogenase (acetyl-transferring) (EC 1.2.4.1) [Homo sapiens PDHA2, PDHA1, PDHB; Mus musculus Pdha2, Pdha1, Pdhb; Saccharomyces cerevisiae S288C PDA1, PDB1; Escherichia coli K-12 aceE; Arabidopsis thaliana E1 ALPHA, IAR4, PDH-E1 ALPHA, PDH2, PDH-E1 BETA, E1-BETA-2; Bacillus subtilis subsp. subtilis str. 168 pdhA, pdhB]; oxoglutarate dehydrogenase (succinyl-transferring) (EC 1.2.4.2) [Homo sapiens OGDH, OGDHL; Mus musculus Ogdh; Saccharomyces cerevisiae S288C KGD1; Escherichia coli K-12 sucA; Bacillus subtilis subsp. subtilis str. 168 odhA]; 3-methyl-2-oxobutanoate dehydrogenase (2-methylpropanoyl-transferring) (EC 1.2.4.4) [Homo sapiens BCKDHA, BCKDHB; Mus musculus Bckdha, Bckdhb; Arabidopsis thaliana At1g21400, At5g09300, BCDH BETA1, DIN4; Bacillus subtilis subsp. subtilis str. 168 bfmBAA, bfmBAB]: pyruvate + CoA + NAD+ = acetyl-CoA + CO2 + NADH
   note: multienzyme system   multi-step reaction (see R01699+R02569+R07618); natural substrates, multi-step reaction
   ids: KEGG R00209; MetaCyc PYRUVDEH-RXN; SABIO-RK 523; BRENDA BR53165
-  (EC 4.1.2); 4-hydroxy-2-oxoheptanedioate aldolase (EC 4.1.2.52): Succinate semialdehyde + Pyruvate <=> 2,4-Dihydroxyhept-2-enedioate
   note: natural substrates
   ids: KEGG R01647; MetaCyc RXN-14146
- pyridoxal 4-dehydrogenase (EC 1.1.1.107): pyridoxal + NAD+ = 4-pyridoxolactone + NADH + H+
   note: natural substrates
   ids: KEGG R01707; MetaCyc PYRIDOXAL-4-DEHYDROGENASE-RXN; SABIO-RK 1819; BRENDA BR29173
- aldehyde oxidase (EC 1.2.3.1) [Homo sapiens AOX1; Mus musculus Aox1, Aox2, Aox3, Aox4; Arabidopsis thaliana AAO4, GLOX1]; pyridoxal oxidase (EC 1.2.3.8) [Homo sapiens AOX1; Mus musculus Aox1, Aox3]: pyridoxal + H2O + O2 = 4-pyridoxic acid + H2O2
   note: natural substrates
   ids: KEGG R01709; MetaCyc PYRIDOXAL-OXIDASE-RXN; BRENDA BS258253
- 2-pyrone-4,6-dicarboxylate lactonase (EC 3.1.1.57): 2-oxo-2H-pyran-4,6-dicarboxylate + H2O = (1E)-4-oxobut-1-ene-1,2,4-tricarboxylate
   note: natural substrates
   ids: KEGG R04277; MetaCyc RXN-2462; BRENDA BR47925
- 5-carboxymethyl-2-hydroxymuconate DELTA-isomerase (EC 5.3.3.10): 5-carboxymethyl-2-hydroxymuconate = (3E,5R)-5-carboxy-2-oxohept-3-enedioate
   note: natural substrates
   ids: KEGG R04379; MetaCyc 5.3.3.10-RXN; BRENDA BR244,BS1083
- acetate CoA-transferase (EC 2.8.3.8) [Escherichia coli K-12 atoA, atoD, ydiF]: 3-Hydroxy-5-oxohexanoate + Acetyl-CoA <=> 3-Hydroxy-5-oxohexanoyl-CoA + Acetate
   note: This is a specific instance of EC 2.8.3.8.; natural substrates
   ids: KEGG R07832; MetaCyc R8-RXN
-  (EC 1.13.11); 3-carboxyethylcatechol 2,3-dioxygenase (EC 1.13.11.16) [Escherichia coli K-12 mhpB]: 3-ethylcatechol + O2 = 2-hydroxy-6-oxoocta-2,4-dienoate
   note: 2,3-dihydroxy-ethylbenzene 1,2-dioxygenase; natural substrates
   ids: KEGG R05416; SABIO-RK 5022; BRENDA BS260804
- glutamate decarboxylase (EC 4.1.1.15) [Homo sapiens GAD1, GAD2; Mus musculus Gad1, Gad2; Saccharomyces cerevisiae S288C GAD1; Escherichia coli K-12 gadA, gadB; Arabidopsis thaliana GAD1, GAD2, GAD3, GAD4, GAD5]; tyrosine decarboxylase (EC 4.1.1.25) [Arabidopsis thaliana TYRDC]; sulfinoalanine decarboxylase (EC 4.1.1.29) [Homo sapiens CSAD, GADL1; Mus musculus Csad, Gadl1]: L-glutamate = 4-aminobutanoate + CO2
   note: natural substrates
   ids: KEGG R00261; MetaCyc GLUTDECARBOX-RXN; SABIO-RK 766; BRENDA BR275
- glutamate synthase (NADPH) (EC 1.4.1.13) [Escherichia coli K-12 gltB, gltD; Bacillus subtilis subsp. subtilis str. 168 gltA, gltB]; glutamate synthase (NAD(P)H) (EC 1.4.1.B5): 2 L-glutamate + NADP+ = L-glutamine + 2-oxoglutarate + NADPH + H+
   note: two-step reaction (see R00256+R00248); natural substrates
   ids: KEGG R00114; MetaCyc GLUTAMATESYN-RXN; SABIO-RK 694; BRENDA BR36861
- glutamate synthase (NADPH) (EC 1.4.1.13) [Escherichia coli K-12 gltB, gltD; Bacillus subtilis subsp. subtilis str. 168 gltA, gltB]; glutamate synthase (NADH) (EC 1.4.1.14) [Saccharomyces cerevisiae S288C GLT1; Arabidopsis thaliana GLT1]: 2 L-glutamate + NAD+ = L-glutamine + 2-oxoglutarate + NADH + H+
   note: natural substrates
   ids: KEGG R00093; MetaCyc GLUTAMATE-SYNTHASE-NADH-RXN; SABIO-RK 675; BRENDA BR36862
- alanine dehydrogenase (EC 1.4.1.1) [Bacillus subtilis subsp. subtilis str. 168 ald]; glutamate synthase (NADH) (EC 1.4.1.14) [Saccharomyces cerevisiae S288C GLT1; Arabidopsis thaliana GLT1]; glutamate dehydrogenase (EC 1.4.1.2) [Saccharomyces cerevisiae S288C GDH2; Bacillus subtilis subsp. subtilis str. 168 rocG, gudB]; aspartate dehydrogenase (EC 1.4.1.21); secondary-alkyl amine dehydrogenase [NAD(P)+] (EC 1.4.1.28); glutamate dehydrogenase [NAD(P)+] (EC 1.4.1.3) [Homo sapiens GLUD1, GLUD2; Mus musculus Glud1; Arabidopsis thaliana GDH1, GDH2, GSH3]; glutamate dehydrogenase (NADP+) (EC 1.4.1.4) [Saccharomyces cerevisiae S288C GDH1, GDH3; Escherichia coli K-12 gdhA]; L-amino-acid dehydrogenase (EC 1.4.1.5): L-glutamate + H2O + NAD+ = 2-oxoglutarate + NH3 + NADH + H+
   note: NADPH (ec 1.4.1.3 and 1.4.1.4, see R00248); natural substrates
   ids: KEGG R00243; MetaCyc GLUTAMATE-DEHYDROGENASE-NADP+-RXN_WOP,GLUTAMATE-DEHYDROGENASE-RXN; SABIO-RK 755; BRENDA BR36868
- glutamate synthase (NADPH) (EC 1.4.1.13) [Escherichia coli K-12 gltB, gltD; Bacillus subtilis subsp. subtilis str. 168 gltA, gltB]; glutamate dehydrogenase (EC 1.4.1.2) [Saccharomyces cerevisiae S288C GDH2; Bacillus subtilis subsp. subtilis str. 168 rocG, gudB]; aspartate dehydrogenase (EC 1.4.1.21); glutamate dehydrogenase [NAD(P)+] (EC 1.4.1.3) [Homo sapiens GLUD1, GLUD2; Mus musculus Glud1; Arabidopsis thaliana GDH1, GDH2, GSH3]; glutamate dehydrogenase (NADP+) (EC 1.4.1.4) [Saccharomyces cerevisiae S288C GDH1, GDH3; Escherichia coli K-12 gdhA]; no enzyme assigned: L-glutamate + H2O + NADP+ = 2-oxoglutarate + NH3 + NADPH + H+
   note: NADH (ec 1.4.1.3, see R00243); natural substrates
   ids: KEGG R00248; MetaCyc GLUTAMATE-DEHYDROGENASE-NADP+-RXN,GLUTDEHYD-RXN,RXN-20084; SABIO-RK 757; BRENDA BR36869,BS397591_WOP
- glutamate synthase (ferredoxin) (EC 1.4.7.1) [Arabidopsis thaliana GLU1, GLU2]: 2 L-glutamate + oxidized ferredoxin = L-glutamine + 2-oxoglutarate + reduced ferredoxin + 2 H+
   note: two-step reaction (see R00256+R10086); natural substrates, generic, protein
   ids: KEGG R00021; MetaCyc GLUTAMATE-SYNTHASE-FERREDOXIN-RXN; BRENDA BR36886
- methylamine-glutamate N-methyltransferase (EC 2.1.1.21): methylamine + L-glutamate = NH3 + N-methyl-L-glutamate
   note: methylamine-glutamate N-methyltransferase; natural substrates
   ids: KEGG R01586; MetaCyc 2.1.1.21-RXN; BRENDA BR43888
- glutamine synthetase (EC 6.3.1.2) [Homo sapiens GLUL; Mus musculus Glul; Saccharomyces cerevisiae S288C GLN1; Escherichia coli K-12 glnA; Arabidopsis thaliana GLN1-1, GLN1-2, GLN1-3, GLN1-4, GLN1-5, GLN2; Bacillus subtilis subsp. subtilis str. 168 glnA]: ATP + L-glutamate + NH3 = ADP + phosphate + L-glutamine
   note: natural substrates
   ids: KEGG R00253; MetaCyc GLUTAMINESYN-RXN; SABIO-RK 760; BRENDA BR6443
- coenzyme F420-0:L-glutamate ligase (EC 6.3.2.31): GTP + coenzyme F420-0 + L-glutamate = GDP + phosphate + coenzyme F420-1
   note: natural substrates
   ids: KEGG R09399; SABIO-RK 13473; BRENDA BR49210
- coenzyme gamma-F420-2:alpha-L-glutamate ligase (EC 6.3.2.32): ATP + coenzyme gamma-F420-2 + L-glutamate = ADP + phosphate + coenzyme alpha-F420-3
   note: natural substrates
   ids: KEGG R09401; SABIO-RK 13148; BRENDA BR49211
- coenzyme F420-1:gamma-L-glutamate ligase (EC 6.3.2.34): GTP + coenzyme F420-1 + L-glutamate = GDP + phosphate + coenzyme gamma-F420-2
   note: natural substrates
   ids: KEGG R09400; SABIO-RK 13474; BRENDA BR49214
- ectoine synthase (EC 4.2.1.108): (2S)-4-acetamido-2-aminobutanoate = L-ectoine + H2O
   note: Ectoine biosynthesis reaction step3, EctC; natural substrates
   ids: KEGG R06979; MetaCyc R103-RXN; BRENDA BR48699
- pyrogallol hydroxytransferase (EC 1.97.1.2): 1,2,3,5-tetrahydroxybenzene + 1,2,3-trihydroxybenzene = 1,3,5-trihydroxybenzene + 1,2,3,5-tetrahydroxybenzene
   note: multi-step reaction; natural substrates, multi-step reaction
   ids: KEGG R04297; MetaCyc 1.97.1.2-RXN; BRENDA BR40344
- porphobilinogen synthase (EC 4.2.1.24) [Homo sapiens ALAD; Mus musculus Alad; Saccharomyces cerevisiae S288C HEM2; Escherichia coli K-12 hemB; Arabidopsis thaliana HEMB1, HEMB2; Bacillus subtilis subsp. subtilis str. 168 hemB]: 2 5-aminolevulinate = porphobilinogen + 2 H2O
   note: natural substrates
   ids: KEGG R00036; MetaCyc PORPHOBILSYNTH-RXN; SABIO-RK 627; BRENDA BR22826
- allophanate hydrolase (EC 3.5.1.54) [Saccharomyces cerevisiae S288C DUR1,2]: urea-1-carboxylate + H2O = 2 CO2 + 2 NH3
   note: The yeast enzyme (but not that from green algae) also catalyses the   reaction of EC 6.3.4.6 urea carboxylase, thus bringing about the   hydrolysis of urea to CO2 and NH3 in the presence of ATP and   bicarbonate.   R00774 (6.3.4.6); natural substrates
   ids: KEGG R00005; MetaCyc ALLOPHANATE-HYDROLASE-RXN; BRENDA BR22698
- succinate-semialdehyde dehydrogenase [NAD(P)+] (EC 1.2.1.16) [Saccharomyces cerevisiae S288C UGA2; Escherichia coli K-12 sad]; aminobutyraldehyde dehydrogenase (EC 1.2.1.19) [Homo sapiens ALDH1A1, ALDH9A1, ALDH2; Mus musculus Aldh1a1, Aldh9a1, Aldh2; Escherichia coli K-12 patD, puuC; Arabidopsis thaliana ALDH10A8, ALDH10A9]; succinate-semialdehyde dehydrogenase (NAD+) (EC 1.2.1.24) [Homo sapiens ALDH2, ALDH5A1; Mus musculus Aldh2, Aldh5a1; Escherichia coli K-12 puuC; Arabidopsis thaliana ALDH5F1]; benzaldehyde dehydrogenase (NAD+) (EC 1.2.1.28) [Homo sapiens ALDH1A1, ALDH1B1, ALDH3A1, ALDH3B1; Mus musculus Aldh1a1, Aldh1b1, Aldh3a1, Aldh3b1; Bacillus subtilis subsp. subtilis str. 168 yfmT]; aldehyde dehydrogenase (NAD+) (EC 1.2.1.3) [Homo sapiens ALDH1A1, ALDH1B1, ALDH3A2, ALDH3B2, ALDH7A1, ALDH9A1, ALDH2; Mus musculus Aldh1a1, Aldh1a7, Aldh1b1, Aldh3a2, Aldh3b2, Aldh3b3, Aldh7a1, Aldh9a1, Aldh2; Saccharomyces cerevisiae S288C ALD2, ALD3, HFD1; Arabidopsis thaliana ALDH22A1, ALDH2B4, ALDH2B7, ALDH2C4, ALDH3F1, ALDH3H1, ALDH3I1, ALDH7B4; Bacillus subtilis subsp. subtilis str. 168 ywdH, aldX, dhaS, aldY]; retinal dehydrogenase (EC 1.2.1.36) [Homo sapiens ALDH1A1, ALDH1A2, ALDH1A3, ALDH1B1, ALDH2; Mus musculus Aldh1a1, Aldh1a2, Aldh1a3, Aldh1b1, Aldh2]; aldehyde dehydrogenase (NADP+) (EC 1.2.1.4) [Saccharomyces cerevisiae S288C ALD5, ALD6; Escherichia coli K-12 aldB]; aldehyde dehydrogenase [NAD(P)+] (EC 1.2.1.5) [Homo sapiens ALDH3A1, ALDH3B1; Mus musculus Aldh3a1, Aldh3b1; Saccharomyces cerevisiae S288C ALD4]; benzaldehyde dehydrogenase (NADP+) (EC 1.2.1.7) [Homo sapiens ALDH3A1, ALDH3B1; Mus musculus Aldh3a1, Aldh3b1]; succinate-semialdehyde dehydrogenase (NADP+) (EC 1.2.1.79) [Escherichia coli K-12 gabD; Bacillus subtilis subsp. subtilis str. 168 gabD]; cinnamyl-alcohol dehydrogenase (EC 1.1.1.195) [Arabidopsis thaliana CAD1, CAD2, CAD3, CAD4, CAD5, CAD6, CAD7, CAD8, CAD9]: benzaldehyde + NADP+ + H2O = benzoate + NADPH + H+
   note: natural substrates
   ids: KEGG R01420; MetaCyc BENZALDEHYDE-DEHYDROGENASE-NADP+-RXN; SABIO-RK 1607; BRENDA BR29424
- homogentisate 1,2-dioxygenase (EC 1.13.11.5) [Homo sapiens HGD; Mus musculus Hgd; Arabidopsis thaliana HGO]: homogentisate + O2 = 4-maleylacetoacetate
   note: natural substrates
   ids: KEGG R02519; MetaCyc HOMOGENTISATE-12-DIOXYGENASE-RXN; SABIO-RK 2444; BRENDA BR40469
-  (EC 4.1.1): Homogentisate + Oxygen + NADPH <=> Gentisate aldehyde + CO2 + NADP+ + H+ + H2O
   note: gentisate aldehyde synthase   incomplete reaction   see R02520; natural substrates
   ids: KEGG R02518
-  (EC 1.13.12): Homogentisate + Oxygen <=> Gentisate aldehyde + CO2 + H2O
   note: natural substrates
   ids: KEGG R02520
- 3,4-dihydroxyphenylacetate 2,3-dioxygenase (EC 1.13.11.15): 3,4-dihydroxyphenylacetate + O2 = 2-hydroxy-5-carboxymethylmuconate semialdehyde
   note: natural substrates
   ids: KEGG R03303; MetaCyc 1.13.11.15-RXN; SABIO-RK 3120; BRENDA BR40487
- N6-hydroxylysine N-acetyltransferase (EC 2.3.1.102): acetyl-CoA + N6-hydroxy-L-lysine = CoA + N6-acetyl-N6-hydroxy-L-lysine
   note: natural substrates
   ids: KEGG R03168; MetaCyc N6-HYDROXYLYSINE-O-ACETYLTRANSFERASE-RXN; BRENDA BR43966
- serine O-acetyltransferase (EC 2.3.1.30) [Escherichia coli K-12 cysE; Arabidopsis thaliana SAT1, SAT2, SAT3, SAT4, SAT5; Bacillus subtilis subsp. subtilis str. 168 cysE]: acetyl-CoA + L-serine = CoA + O-acetyl-L-serine
   note: natural substrates
   ids: KEGG R00586; MetaCyc SERINE-O-ACETTRAN-RXN; SABIO-RK 986; BRENDA BR44030
- formate C-acetyltransferase (EC 2.3.1.54) [Escherichia coli K-12 pflB, tdcE]: acetyl-CoA + formate = CoA + pyruvate
   note: natural substrates
   ids: KEGG R00212; MetaCyc PYRUVFORMLY-RXN; SABIO-RK 146; BRENDA BR44056
- phosphate butyryltransferase (EC 2.3.1.19) [Bacillus subtilis subsp. subtilis str. 168 yqiS]; phosphate propanoyltransferase (EC 2.3.1.222); phosphate acetyltransferase (EC 2.3.1.8) [Escherichia coli K-12 eutD, pta; Bacillus subtilis subsp. subtilis str. 168 pta]: acetyl-CoA + phosphate = CoA + acetyl phosphate
   note: natural substrates
   ids: KEGG R00230; MetaCyc PHOSACETYLTRANS-RXN; SABIO-RK 72; BRENDA BR44082
- acetyl-CoA C-myristoyltransferase (EC 2.3.1.155) [Homo sapiens SCP2, ACAA1; Mus musculus Scp2, Acaa1a, Acaa1b]; acetyl-CoA C-acyltransferase (EC 2.3.1.16) [Homo sapiens HADHB, SCP2, ACAA1, ACAA2; Mus musculus Hadhb, Scp2, Acaa1a, Acaa1b, Acaa2; Saccharomyces cerevisiae S288C POT1; Escherichia coli K-12 fadA, fadI; Arabidopsis thaliana KAT1, PED1, KAT5; Bacillus subtilis subsp. subtilis str. 168 fadA]; [acyl-carrier-protein] S-acetyltransferase (EC 2.3.1.38) [Homo sapiens FASN; Mus musculus Fasn; Saccharomyces cerevisiae S288C FAS1]; acetyl-CoA C-acetyltransferase (EC 2.3.1.9) [Homo sapiens ACAT2, ACAA1, ACAT1, ACAA2; Mus musculus Acat2, Acaa1a, Acaa1b, Acat1, Acaa2; Saccharomyces cerevisiae S288C ERG10; Escherichia coli K-12 atoB, yqeF; Arabidopsis thaliana ACCT1, ACCT2; Bacillus subtilis subsp. subtilis str. 168 mmgA]; hydroxymethylglutaryl-CoA reductase (NADPH) (EC 1.1.1.34) [Homo sapiens HMGCR; Mus musculus Hmgcr; Saccharomyces cerevisiae S288C HMG1, HMG2; Arabidopsis thaliana HMG1, HMG2]: 2 acetyl-CoA = CoA + acetoacetyl-CoA
   note: natural substrates
   ids: KEGG R00238; MetaCyc ACETYL-COA-ACETYLTRANSFER-RXN; SABIO-RK 531; BRENDA BR44092
- homocitrate synthase (EC 2.3.3.14) [Saccharomyces cerevisiae S288C LYS20, LYS21]: acetyl-CoA + H2O + 2-oxoglutarate = (2R)-2-hydroxybutane-1,2,4-tricarboxylate + CoA
   note: natural substrates
   ids: KEGG R00271; MetaCyc HOMOCITRATE-SYNTHASE-RXN; SABIO-RK 532; BRENDA BR44122,BS321812
- malate synthase (EC 2.3.3.9) [Homo sapiens CLYBL; Mus musculus Clybl; Saccharomyces cerevisiae S288C MLS1, DAL7; Escherichia coli K-12 aceB, glcB; Arabidopsis thaliana MLS]; isocitrate lyase (EC 4.1.3.1) [Saccharomyces cerevisiae S288C ICL1; Escherichia coli K-12 aceA; Arabidopsis thaliana ICL]: acetyl-CoA + glyoxylate + H2O = (S)-malate + CoA
   note: natural substrates
   ids: KEGG R00472; MetaCyc MALSYN-RXN; SABIO-RK 152; BRENDA BR47548,BS381320
-  (EC 2.3.3): 2-Oxoadipate + Acetyl-CoA + H2O <=> (R)-(Homo)2-citrate + CoA
   note: natural substrates
   ids: KEGG R08331; MetaCyc R211-RXN
-  (EC 2.3.3): 2-Oxopimelate + Acetyl-CoA + H2O <=> (R)-(Homo)3-citrate + CoA
   note: natural substrates
   ids: KEGG R08332; MetaCyc R215-RXN
- arylamine N-acetyltransferase (EC 2.3.1.5) [Homo sapiens NAT1, NAT2; Mus musculus Nat1, Nat2, Nat3; Escherichia coli K-12 nhoA]: 2,4-Diamino-6-nitrotoluene + Acetyl-CoA <=> 4-Acetamido-2-amino-6-nitrotoluene + CoA
   note: natural substrates
   ids: KEGG R08036
- no enzyme assigned: Acetyl-CoA + 5,6,7,8-Tetrahydromethanopterin <=> CoA + 5-Methyl-5,6,7,8-tetrahydromethanopterin + CO
   note: acetyl-CoA decarbonylase/synthase (ACDS) complex; natural substrates, multi-step reaction
   ids: KEGG R09096
-  (EC 1.14.12): 1,1-Dichloro-2,2-bis(4-chlorophenyl)ethylene + NADH + H+ + Oxygen <=> cis-3-[2,2-Dichloro-1-(4-chlorophenyl)vinyl]-6-chlorocyclohexa-3,5-diene-1,2-diol + NAD+
   note: DDE 2,3-dioxygenase; natural substrates
   ids: KEGG R05475
- malonate-semialdehyde dehydrogenase (acetylating) (EC 1.2.1.18); malonyl-CoA reductase (malonate semialdehyde-forming) (EC 1.2.1.75): malonate semialdehyde + CoA + NADP+ = malonyl-CoA + NADPH + H+
   note: natural substrates
   ids: KEGG R00740; MetaCyc RXN-8963; BRENDA BR49113
- myo-inosose-2 dehydratase (EC 4.2.1.44) [Bacillus subtilis subsp. subtilis str. 168 iolE]; no enzyme assigned: 2,4,6/3,5-Pentahydroxycyclohexanone = 3,5/4-trihydroxycyclohexa-1,2-dione + H2O
   note: genes:iolE; natural substrates
   ids: KEGG R02782,R05659; MetaCyc MYO-INOSOSE-2-DEHYDRATASE-RXN; BRENDA BR423,BS1987
- aminobutyraldehyde dehydrogenase (EC 1.2.1.19) [Homo sapiens ALDH1A1, ALDH9A1, ALDH2; Mus musculus Aldh1a1, Aldh9a1, Aldh2; Escherichia coli K-12 patD, puuC; Arabidopsis thaliana ALDH10A8, ALDH10A9]; succinate-semialdehyde dehydrogenase (NAD+) (EC 1.2.1.24) [Homo sapiens ALDH2, ALDH5A1; Mus musculus Aldh2, Aldh5a1; Escherichia coli K-12 puuC; Arabidopsis thaliana ALDH5F1]; benzaldehyde dehydrogenase (NAD+) (EC 1.2.1.28) [Homo sapiens ALDH1A1, ALDH1B1, ALDH3A1, ALDH3B1; Mus musculus Aldh1a1, Aldh1b1, Aldh3a1, Aldh3b1; Bacillus subtilis subsp. subtilis str. 168 yfmT]; aryl-aldehyde dehydrogenase (EC 1.2.1.29); aldehyde dehydrogenase (NAD+) (EC 1.2.1.3) [Homo sapiens ALDH1A1, ALDH1B1, ALDH3A2, ALDH3B2, ALDH7A1, ALDH9A1, ALDH2; Mus musculus Aldh1a1, Aldh1a7, Aldh1b1, Aldh3a2, Aldh3b2, Aldh3b3, Aldh7a1, Aldh9a1, Aldh2; Saccharomyces cerevisiae S288C ALD2, ALD3, HFD1; Arabidopsis thaliana ALDH22A1, ALDH2B4, ALDH2B7, ALDH2C4, ALDH3F1, ALDH3H1, ALDH3I1, ALDH7B4; Bacillus subtilis subsp. subtilis str. 168 ywdH, aldX, dhaS, aldY]; L-aminoadipate-semialdehyde dehydrogenase (EC 1.2.1.31) [Homo sapiens ALDH7A1; Mus musculus Aldh7a1; Saccharomyces cerevisiae S288C LYS2]; retinal dehydrogenase (EC 1.2.1.36) [Homo sapiens ALDH1A1, ALDH1A2, ALDH1A3, ALDH1B1, ALDH2; Mus musculus Aldh1a1, Aldh1a2, Aldh1a3, Aldh1b1, Aldh2]; long-chain-aldehyde dehydrogenase (EC 1.2.1.48) [Homo sapiens ALDH3B1, ALDH3B2; Mus musculus Aldh3b1, Aldh3b2]; aldehyde dehydrogenase [NAD(P)+] (EC 1.2.1.5) [Homo sapiens ALDH3A1, ALDH3B1; Mus musculus Aldh3a1, Aldh3b1; Saccharomyces cerevisiae S288C ALD4]; 4-hydroxybenzaldehyde dehydrogenase (NAD+) (EC 1.2.1.64) [Saccharomyces cerevisiae S288C HFD1]; salicylaldehyde dehydrogenase (EC 1.2.1.65); vanillin dehydrogenase (EC 1.2.1.67) [Bacillus subtilis subsp. subtilis str. 168 yfmT]; fluoroacetaldehyde dehydrogenase (EC 1.2.1.69); aldehyde ferredoxin oxidoreductase (EC 1.2.7.5); alcohol dehydrogenase (EC 1.1.1.1) [Homo sapiens ADH1A, ADH1B, ADH1C, ADH6, ADH7, ADH5; Mus musculus Adh1, Adh7, Adh5; Saccharomyces cerevisiae S288C ADH1, ADH2, ADH3, ADH4, ADH5, SFA1; Escherichia coli K-12 yiaY, adhE, adhP, eutG, frmA; Arabidopsis thaliana ADH1, At1g22430, At1g22440, At1g32780, At1g64710, At4g22110, At5g24760, At5g42250, ADH2]: an aromatic aldehyde + NAD+ + H2O = an aromatic acid + NADH + H+
   note: general reaction; natural substrates
   ids: KEGG R01419,R01486; MetaCyc ARYL-ALDEHYDE-DEHYDROGENASE-RXN,BENZALDEHYDE-DEHYDROGENASE-NAD+-RXN; SABIO-RK 1606; BRENDA BR29397,BR36777
- medium-chain acyl-CoA ligase (EC 6.2.1.2) [Homo sapiens ACSM2A, ACSM2B, ACSF2, ACSL3, ACSL6, ACSM1, ACSM3, ACSM4, ACSM5, ACSM6; Mus musculus Acsf2, Acsl3, Acsl6, Acsm1, Acsm2, Acsm3, Acsm4, Acsm5; Arabidopsis thaliana AAE11, AAE7]; 4-hydroxybenzoate-CoA ligase (EC 6.2.1.27) [Arabidopsis thaliana 4CLL6]; phenylacetate-CoA ligase (EC 6.2.1.30) [Escherichia coli K-12 paaK]: ATP + phenylacetate + CoA = AMP + diphosphate + phenylacetyl-CoA
   note: natural substrates
   ids: KEGG R02539; MetaCyc RXN-10819; SABIO-RK 2458; BRENDA BR48383
- 3-carboxyethylcatechol 2,3-dioxygenase (EC 1.13.11.16) [Escherichia coli K-12 mhpB]: 3-(2,3-dihydroxyphenyl)propanoate + O2 = (2Z,4E)-2-hydroxy-6-oxonona-2,4-diene-1,9-dioate
   note: natural substrates
   ids: KEGG R04376; MetaCyc 1.13.11.16-RXN; SABIO-RK 4072; BRENDA BR37079
- no enzyme assigned: Phenylpropanoate <=> 3-(3-Hydroxyphenyl)propanoic acid
   note: unclear reaction; natural substrates
   ids: KEGG R06780
- salicylate 1-monooxygenase (EC 1.14.13.1): salicylate + NADH + H+ + O2 = catechol + NAD+ + H2O + CO2
   note: natural substrates
   ids: KEGG R00818; MetaCyc SALICYLATE-1-MONOOXYGENASE-RXN; BRENDA BR36758
- salicylate 5-hydroxylase (EC 1.14.13.172): salicylate + NADH + H+ + O2 = 2,5-dihydroxybenzoate + NAD+ + H2O
   note: NADPH (see R07710); natural substrates
   ids: KEGG R07709; MetaCyc RXN-10446; BRENDA BR50516
- salicylate 5-hydroxylase (EC 1.14.13.172): salicylate + NADPH + H+ + O2 = 2,5-dihydroxybenzoate + NADP+ + H2O
   note: NADH (see R07709); natural substrates
   ids: KEGG R07710; BRENDA BS422071
- catechol 1,2-dioxygenase (EC 1.13.11.1); protocatechuate 3,4-dioxygenase (EC 1.13.11.3); hydroxyquinol 1,2-dioxygenase (EC 1.13.11.37): catechol + O2 = cis,cis-muconate
   note: natural substrates
   ids: KEGG R00817; MetaCyc CATECHOL-12-DIOXYGENASE-RXN; SABIO-RK 1160; BRENDA BR37023
- 3-carboxyethylcatechol 2,3-dioxygenase (EC 1.13.11.16) [Escherichia coli K-12 mhpB]; catechol 2,3-dioxygenase (EC 1.13.11.2) [Bacillus subtilis subsp. subtilis str. 168 catE]; chloridazon-catechol dioxygenase (EC 1.13.11.36); hydroxyquinol 1,2-dioxygenase (EC 1.13.11.37); biphenyl-2,3-diol 1,2-dioxygenase (EC 1.13.11.39): catechol + O2 = 2-hydroxymuconate-6-semialdehyde
   note: natural substrates
   ids: KEGG R00816; MetaCyc CATECHOL-23-DIOXYGENASE-RXN; SABIO-RK 1159; BRENDA BR40485
- 6-hydroxynicotinate 3-monooxygenase (EC 1.14.13.114): 6-hydroxynicotinate + NADH + H+ + O2 = 2,5-dihydroxypyridine + NAD+ + H2O + CO2
   note: natural substrates
   ids: KEGG R08764; MetaCyc RXN-7573; BRENDA BR49148
- formylmethanofuran dehydrogenase (EC 1.2.7.12): CO2 + methanofuran + reduced ferredoxin = formylmethanofuran + H2O + oxidized ferredoxin
   note: natural substrates, generic, protein
   ids: KEGG R03015; MetaCyc FORMYLMETHANOFURAN-DEHYDROGENASE-RXN; BRENDA BR1152,BS413330,BS438336
- nitrogenase (EC 1.18.6.1); vanadium-dependent nitrogenase (EC 1.18.6.2); nitrogenase (flavodoxin) (EC 1.19.6.1): 4 reduced ferredoxin + 8 H+ + N2 + 16 ATP + 16 H2O = 4 oxidized ferredoxin + H2 + 2 NH3 + 16 ADP + 16 phosphate
   note: multi-step reaction (see R00002+R00067+R00153+R02802+R04782); natural substrates, multi-step reaction, generic, protein
   ids: KEGG R05185; MetaCyc NITROGENASE-RXN,RXN-19345; BRENDA BR40514
- nitrogenase (EC 1.18.6.1): 2 reduced ferredoxin + 2 H+ + acetylene + 2 ATP + 2 H2O = 2 oxidized ferredoxin + ethylene + 2 ADP + 2 phosphate
   note: nitrogenase; natural substrates, protein
   ids: KEGG R05496; BRENDA BS289226
- butane monooxygenase (soluble) (EC 1.14.13.230); methane monooxygenase (soluble) (EC 1.14.13.25); methane monooxygenase (particulate) (EC 1.14.18.3): methane + NADH + H+ + O2 = methanol + NAD+ + H2O
   note: NADPH (see R01143); natural substrates
   ids: KEGG R01142; MetaCyc METHANE-MONOOXYGENASE-RXN_WOP; SABIO-RK 1383; BRENDA BR40428_WOP
- L-2-hydroxycarboxylate dehydrogenase (NAD+) (EC 1.1.1.337); malate dehydrogenase (EC 1.1.1.37) [Homo sapiens MDH1, MDH2, PHGDH; Mus musculus Mdh1, Mdh2; Saccharomyces cerevisiae S288C MDH2, MDH1, MDH3; Escherichia coli K-12 mdh; Arabidopsis thaliana MDH1, MDH2, MDH3, At1g53240, At3g15020, At3g47520, PMDH1, PMDH2; Bacillus subtilis subsp. subtilis str. 168 mdh]; L-2-hydroxycarboxylate dehydrogenase [NAD(P)+] (EC 1.1.1.375): (2R)-3-sulfolactate + NAD+ = 3-sulfopyruvate + NADH + H+
   note: natural substrates
   ids: KEGG R07136; MetaCyc R230-RXN,RXN-15670_WOP; BRENDA BS419706
- formate dehydrogenase (EC 1.17.1.9) [Saccharomyces cerevisiae S288C FDH1; Escherichia coli K-12 fdoG; Arabidopsis thaliana FDH1]: formate + NAD+ = CO2 + NADH + H+
   note: natural substrates
   ids: KEGG R00519; MetaCyc 1.2.1.2-RXN; SABIO-RK 939; BRENDA BR29391
- formate dehydrogenase (NADP+) (EC 1.17.1.10); formate dehydrogenase (EC 1.17.1.9) [Saccharomyces cerevisiae S288C FDH1; Escherichia coli K-12 fdoG; Arabidopsis thaliana FDH1]: formate + NADP+ = CO2 + NADPH + H+
   note: natural substrates
   ids: KEGG R00134; MetaCyc FORMATE-DEHYDROGENASE-NADP+-RXN; BRENDA BR29403
- formate-tetrahydrofolate ligase (EC 6.3.4.3) [Homo sapiens MTHFD1, MTHFD1L; Mus musculus Mthfd1, Mthfd1l; Saccharomyces cerevisiae S288C ADE3, MIS1; Arabidopsis thaliana THFS]: ATP + formate + tetrahydrofolate = ADP + phosphate + 10-formyltetrahydrofolate
   note: natural substrates
   ids: KEGG R00943; MetaCyc FORMATETHFLIG-RXN; SABIO-RK 51; BRENDA BR140,BS441068
- gamma-resorcylate decarboxylase (EC 4.1.1.103); 4-hydroxybenzoate decarboxylase (EC 4.1.1.61) [Bacillus subtilis subsp. subtilis str. 168 bsdC]: 4-hydroxybenzoate = phenol + CO2
   note: natural substrates
   ids: KEGG R01238; MetaCyc 4-HYDROXYBENZOATE-DECARBOXYLASE-RXN; SABIO-RK 1461; BRENDA BR322